pyruvate fermentation to acetate VI

Source: MetaCyc pathway diagram

Processes:
1. succinyl-CoA + acetate => succinate + acetyl-CoA
   catalysed by: AarC
2. 2 a reduced ferredoxin [iron-sulfur] cluster + H+ + CO2 + acetyl-CoA <=> 2 an oxidized ferredoxin [iron-sulfur] cluster + coenzyme A + pyruvate
   catalysed by: PfoA (needs or is activated by thiamine diphosphate) (inhibited by coenzyme A); pyruvate synthase; pyruvate synthase (PorD, PorB, PorA, PorC); pyruvate decarboxylase / pyruvate ferredoxin oxidoreductase (PorB, PorG, PorA, PorD); PfoA (needs or is activated by a [4Fe-4S] iron-sulfur cluster, thiamine diphosphate) (inhibited by acetyl-CoA); pyruvate:ferredoxin oxidoreductase (PorC, PorA, PorD, PorB) (needs or is activated by thiamine diphosphate, a [2Fe-2S] iron-sulfur cluster, a [4Fe-4S] iron-sulfur cluster) (inhibited by nitrite); pyruvate:ferredoxin oxidoreductase (β subunit, α subunit) (needs or is activated by a [4Fe-4S] iron-sulfur cluster, thiamine diphosphate) (inhibited by coenzyme A); pyruvate-ferredoxin oxidoreductase; pyruvate synthase (PorD, PorA, PorC, PorB); pyruvate:ferredoxin oxidoreductase (PorA, PorD, PorG, PorB, PorE); Cre11.g473950.t1.1; OFOR (2-oxoacid:ferredoxin oxidoreductase β subunit, 2-oxoacid:ferredoxin oxidoreductase α subunit); pyruvate:ferredoxin oxidoreductase
3. ADP + succinyl-CoA + phosphate <=> succinate + ATP + coenzyme A
   catalysed by: (ADP-forming) succinyl-CoA ligase (succinyl-CoA ligase alpha subunit, (ADP-forming) succinyl-CoA ligase beta subunit); succinyl-CoA synthetase; succinyl-CoA synthetase (SucD, SucC); Succinyl-CoA ligase [ADP-forming] (SucC, SucD); succinyl-CoA synthetase (succinyl-CoA synthetase β subunit, succinyl-CoA synthetase α-2 subunit); succinate-CoA ligase; succinyl-CoA synthetase [mitochondrion]; succinyl-CoA synthetase (SucD, SucC) (needs or is activated by ADP, Mg2+); succinyl-CoA synthetase (succinyl-CoA synthetase α subunit, succinyl-CoA synthetase β subunit)

Identifier: PWY-5538
